Regulator: TESK2
Type: protein
Organism: Homo sapiens
Identifier: Q96S53
Protein name: Dual specificity testis-specific protein kinase 2

Targets:
1. TESK2 down-regulates the activity of CFL1 by phosphorylation at Ser3. PMID 11418599
2. TESK2 down-regulates the activity of CFL2 by phosphorylation at Ser3. PMID 11418599
3. TESK2 down-regulates the activity of DSTN by phosphorylation at Ser3. PMID 11418599